# dTDP-4-amino-4,6-dideoxy-D-glucose:reduced-ferredoxin:oxygen oxidoreductase
KEGG reaction R11468

Equation
dTDP-4-amino-4,6-dideoxy-D-glucose + Reduced ferredoxin + Oxygen <=> dTDP-4-hydroxyamino-4,6-dideoxy-alpha-D-glucose + Oxidized ferredoxin + H2O

Compounds
H2O (C00001, H2O)
Oxygen (C00007, O2)
Reduced ferredoxin (C00138)
Oxidized ferredoxin (C00139)
dTDP-4-amino-4,6-dideoxy-D-glucose (C04268, C16H27N3O14P2)
dTDP-4-hydroxyamino-4,6-dideoxy-alpha-D-glucose (C21348, C16H27N3O15P2)

Substrate-product pairs
dTDP-4-amino-4,6-dideoxy-D-glucose / dTDP-4-hydroxyamino-4,6-dideoxy-alpha-D-glucose (RC03446)

Pathways
Polyketide sugar unit biosynthesis (map00523)
Biosynthesis of secondary metabolites (map01110)

Enzymes
(EC 1.14.15.-)

Orthologs
aminosugar N-oxygenase (calE10, K21329)
